Ndufs4 PMID:26824698
Organism: Mus musculus
Type: Gene Ontology causal activity model

Activities:
1. activity of Ndufs4 [mutant phenotype: PMID 26824698]
   is causally upstream of or within oxidative phosphorylation [mutant phenotype: PMID 26824698]

2. activity of Ndufs4 [mutant phenotype: PMID 26824698]
   is causally upstream of or within respiratory system process [mutant phenotype: PMID 26824698]

Gene products: Ndufs4